Candidate Homo sapiens genes, from OCR of the figure and alias matching: ATF2, EBP, PRKD1, EEF2K, EEF2

Caption: Schematic representation of the current understanding of p38δ MAPK signalling and activation. A variety of extracellular stimuli can activate the MAPK signalling pathway resulting in dual phosphorylation of p38δ MAPK. Known substrates of active p38δ MAPK include transcription factors, structural proteins, kinases, and translation repressors. Phosphorylated substrates affect several cellular processes and contribute to the pathogenesis of diseases such as cancer, diabetes, and neurodegenerative and inflammatory conditions.
Paper: p38δ MAPK: Emerging Roles of a Neglected Isoform. Carol O'Callaghan, et al. Int J Cell Biol. 2014;2014:272689. PMC4182853, Figure 1
Pathway figure: The current understanding of p38D MAPK signalling and activation
